Zeaxanthins
Homo sapiens, Comparative Toxicogenomics Database, MeSH D065146

Zeaxanthins binds to protein:
- GSTP1 (PMID 15355982)
